# MntR regulon

Organism: Listeria monocytogenes EGD-e
Source: RegPrecise 3
Regulator type: Transcription factor
Regulation mode: repressor
Size: 4 genes in 2 operons
Method: comparative genomics reconstruction; positions are relative to the first gene's start codon

Regulated operons:
Operon mntB-mntC-mntA
  Site: AAAGTTGCTCTAAGGAAACATT at -68 (score 6.4)
  mntB (lmo1849): Manganese ABC transporter, inner membrane permease protein
  mntC (lmo1848): Manganese ABC transporter, inner membrane permease protein
  mntA (lmo1847): Manganese ABC transporter, inner membrane permease protein
Operon mntH
  Site: AATGTTTCCCGTAGTAAACTTT at -51 (score 6.4)
  mntH (lmo1424): Manganese transport protein MntH

Biological process: Manganese homeostasis
Effector: Manganese ion, (Mn2+)
Regulator family: DtxR
Regulator locus tag: lmo1878
Regulog: MntR - Listeriaceae
